p16INK4a Suppression by Glucose Restriction Contributes to Human Cellular Lifespan Extension through SIRT1-Mediated Epigenetic and Genetic Mechanisms
p16INK4a Suppression by Glucose Restriction Contributes to Human Cellular Lifespan Extension through SIRT1-Mediated Epigenetic and Genetic Mechanisms. Yuanyuan Li, et al. PLoS One. 2011;6(2):e17421. PMC3044759, F8

CR-induced SIRT1 activation in human lung fibroblasts can suppress the p16/Rb pathway through its direct deacetylation effects (epigenetic mechanisms) and indirectly provoking Akt/p70S6K1 signaling (genetic mechanisms). CR can also directly affect epigenetic remodeling in the p16 promoter which contributes to p16 repression. As a result, p16 repression leads to aging delay and cellular lifespan extension.
